MNXR96390: C161 transport into the mitochondria

Reaction: Hexadecenoyl carnitine (MNXM1363404) [side 1] = Hexadecenoyl carnitine (MNXM1363404) [side 2]
Mass and charge balanced. Transport between compartments.
Compounds:
- Hexadecenoyl carnitine (MNXM1363404; biggM:hdcecrn), C23H43NO4, charge 0, SMILES CCCCCC/C=C\CCCCCCCC(=O)O[C@H](CC(=O)[O-])C[N+](C)(C)C

The same reaction in each source database:
- BiGG C161CRNt (C161 transport into the mitochondria): Hexadecenoyl carnitine [mitochondrion] = Hexadecenoyl carnitine [cytosol]
- BiGG EX_hdcecrn_e (Exchange of Palmitoleoyl-Carnitine): Hexadecenoyl carnitine [model boundary] = Hexadecenoyl carnitine [extracellular]
- BiGG HDCECRNtr (Transport of Palmitoleoyl-Carnitine): Hexadecenoyl carnitine [cytosol] = Hexadecenoyl carnitine [extracellular]
